Candidate Homo sapiens genes, from OCR of the figure and alias matching: NOD2, IL1B, CASP1, IRF3, CARD9, BCL10

Caption: The NOD2 signaling pathway for recognition of bacterial and viral PAMPs is shown on the left. NOD2 is triggered by bacterial MDP to activate NF-κB while ssRNA from RSV leads to activation of IRF-3 signaling. The RIG-I Inflammasome is depicted on the right. Both RIG-I and MDA5 can interact with CARD9/BCL10 to activate NF-κB. This leads to induction of pro-IL-1β. RIG-I but not MDA5 can directly associate with ASC bifurcating NLR mediated activation of Caspase-1. This leads to cleavage of IL-1β and secretion from the cell.
Paper: RIG-I Like Receptors and Their Signaling Crosstalk in the Regulation of Antiviral Immunity. Hilario J Ramos, et al. Curr Opin Virol. 2011 Sep;1(3):167-176. PMC3177754, Figure 4
Pathway figure: RIG-I Like Receptors and Their Signaling Crosstalk in the Regulation of Antiviral Immunity
